Curated chemical-gene interactions, Comparative Toxicogenomics Database (part 35 of 41)
Organism: Mus musculus

- the compound affects lipid metabolic process, in Epididymis, Adipose Tissue (PMID 24025686)
- the compound affects lipid metabolic process, in Prostate (PMID 29335545)
- the compound affects lipid metabolic process, in Serum (PMID 33070067)
- [the compound affects lipid metabolic process] which results in increased abundance of Lipids, in Serum (PMID 33070067)
- [the compound co-treated with bisphenol A] affects lipid metabolic process, in Liver (PMID 36632902)
- [[the compound co-treated with bisphenol A] affects lipid metabolic process] which results in decreased abundance of phosphatidylethanolamine, in Liver (PMID 36632902)
- [the compound co-treated with bisphenol AF] affects lipid metabolic process, in Liver (PMID 36632902)
- [[the compound co-treated with bisphenol AF] affects lipid metabolic process] which results in decreased abundance of bis(monoacylglyceryl)phosphate, in Liver (PMID 36632902)
- [[the compound co-treated with bisphenol AF] affects lipid metabolic process] which results in decreased abundance of Diglycerides, in Liver (PMID 36632902)
- [[the compound co-treated with bisphenol AF] affects lipid metabolic process] which results in decreased abundance of Phosphatidylcholines analog, in Liver (PMID 36632902)
- [[the compound co-treated with bisphenol AF] affects lipid metabolic process] which results in decreased abundance of phosphatidylethanolamine, in Liver (PMID 36632902)
- [[the compound co-treated with bisphenol AF] affects lipid metabolic process] which results in decreased abundance of phosphatidylethanolamine analog, in Liver (PMID 36632902)
- [[the compound co-treated with bisphenol AF] affects lipid metabolic process] which results in decreased abundance of Phosphatidylserines, in Liver (PMID 36632902)
- [the compound co-treated with bisphenol F] affects lipid metabolic process, in Liver (PMID 36632902)
- [[the compound co-treated with bisphenol F] affects lipid metabolic process] which affects the abundance of phosphatidylethanolamine analog, in Liver (PMID 36632902)
- [[the compound co-treated with bisphenol F] affects lipid metabolic process] which results in decreased abundance of bis(monoacylglyceryl)phosphate, in Liver (PMID 36632902)
- [[the compound co-treated with bisphenol F] affects lipid metabolic process] which results in decreased abundance of Diglycerides, in Liver (PMID 36632902)
- [[the compound co-treated with bisphenol F] affects lipid metabolic process] which results in decreased abundance of Phosphatidylcholines, in Liver (PMID 36632902)
- [[the compound co-treated with bisphenol F] affects lipid metabolic process] which results in decreased abundance of Phosphatidylcholines analog, in Liver (PMID 36632902)
- [[the compound co-treated with bisphenol F] affects lipid metabolic process] which results in decreased abundance of phosphatidylethanolamine, in Liver (PMID 36632902)
- endosulfan sulfate inhibits the reaction [[the compound affects lipid metabolic process] which results in increased abundance of Lipids], in Serum (PMID 33070067)
- imeglimin inhibits the reaction [[[NG-Nitroarginine Methyl Ester co-treated with the compound] results in increased lipid metabolic process] which results in increased abundance of Lipids], in Heart (PMID 34375928)
- [INSR protein affects the susceptibility to the compound] which affects lipid metabolic process (PMID 34801552)
- [NG-Nitroarginine Methyl Ester co-treated with the compound] results in increased lipid metabolic process, in Heart (PMID 34375928)
- [[NG-Nitroarginine Methyl Ester co-treated with the compound] results in increased lipid metabolic process] which results in increased abundance of Lipids, in Heart (PMID 34375928)
- Quercetin inhibits the reaction [the compound affects lipid metabolic process], in Epididymis, Adipose Tissue (PMID 24025686)
- [1-Deoxynojirimycin co-treated with Polysaccharides] inhibits the reaction [[the compound co-treated with Streptozocin] results in increased lipid oxidation], in Liver (PMID 25446853)
- 5-(3-methoxy-5-(4-methoxystyryl)phenoxy)-2,2-dimethylpentanoic acid analog inhibits the reaction [the compound results in increased lipid oxidation], in Liver (PMID 30745416)
- 5-(3-methoxy-5-(4-methoxystyryl)phenoxy)-2,2-dimethylpentanoic acid analog inhibits the reaction [[the compound results in increased lipid oxidation] which results in increased abundance of Lipid Peroxides], in Liver (PMID 30745416)
- [the compound co-treated with bisphenol AF] results in increased lipid oxidation, in Liver (PMID 36632902)
- [[the compound co-treated with bisphenol AF] results in increased lipid oxidation] which results in decreased abundance of Malondialdehyde, in Liver (PMID 36632902)
- [the compound co-treated with bisphenol A] results in increased lipid oxidation, in Liver (PMID 36632902)
- [[the compound co-treated with bisphenol A] results in increased lipid oxidation] which results in decreased abundance of Malondialdehyde, in Liver (PMID 36632902)
- [the compound co-treated with bisphenol F] results in increased lipid oxidation, in Liver (PMID 36632902)
- [[the compound co-treated with bisphenol F] results in increased lipid oxidation] which results in decreased abundance of Malondialdehyde, in Liver (PMID 36632902)
- [the compound co-treated with Cholesterol, Dietary co-treated with Dietary Sucrose co-treated with Fructose co-treated with Ethanol] results in increased lipid oxidation, in Liver (PMID 37271273)
- [[the compound co-treated with Cholesterol, Dietary co-treated with Dietary Sucrose co-treated with Fructose co-treated with Ethanol] results in increased lipid oxidation] which results in increased abundance of Malondialdehyde, in Liver (PMID 37271273)
- [the compound co-treated with Cholesterol, Dietary co-treated with Dietary Sucrose co-treated with Fructose] results in increased lipid oxidation, in Liver (PMID 37271273)
- [[the compound co-treated with Cholesterol, Dietary co-treated with Dietary Sucrose co-treated with Fructose] results in increased lipid oxidation] which results in increased abundance of Malondialdehyde, in Liver (PMID 37271273)
- [the compound co-treated with Dietary Sucrose] results in increased lipid oxidation, in Liver (PMID 21462320, 31273855)
- [[the compound co-treated with Dietary Sucrose] results in increased lipid oxidation] which results in increased abundance of 4-hydroxy-2-nonenal, in Liver (PMID 31273855)
- [[the compound co-treated with Dietary Sucrose] results in increased lipid oxidation] which results in increased abundance of Thiobarbituric Acid Reactive Substances, in Liver (PMID 21462320)
- [the compound co-treated with Streptozocin] results in increased lipid oxidation, in Liver (PMID 25446853)
- [the compound co-treated with Streptozocin] results in increased lipid oxidation, in Kidney (PMID 29988851)
- [[the compound co-treated with Streptozocin] results in increased lipid oxidation] which results in increased abundance of Thiobarbituric Acid Reactive Substances, in Kidney (PMID 29988851)
- the compound promotes the reaction [[Acrylamide results in increased lipid oxidation] which results in increased abundance of Malondialdehyde], in Epididymis, Spermatozoa (PMID 20158387)
- the compound promotes the reaction [[Acrylamide results in increased lipid oxidation] which results in increased abundance of Malondialdehyde], in Epididymis (PMID 20158387)
- the compound results in increased lipid oxidation, in Serum (PMID 27107694, 36592823)
- the compound results in increased lipid oxidation, in Kidney (PMID 26655953)
- the compound results in increased lipid oxidation, in Liver (PMID 30745416)
- the compound results in increased lipid oxidation, in Testis (PMID 37952698)
- the compound results in increased lipid oxidation, in Kidney Tubules, Proximal, Cells (PMID 31454063)
- [the compound results in increased lipid oxidation] which results in increased abundance of 4-hydroxy-2-nonenal, in Kidney (PMID 26655953)
- [the compound results in increased lipid oxidation] which results in increased abundance of Lipid Peroxides, in Liver (PMID 30745416)
- [the compound results in increased lipid oxidation] which results in increased abundance of Malondialdehyde, in Serum (PMID 36592823)
- [the compound results in increased lipid oxidation] which results in increased abundance of Malondialdehyde, in Testis (PMID 37952698)
- [the compound results in increased lipid oxidation] which results in increased abundance of Thiobarbituric Acid Reactive Substances, in Serum (PMID 27107694)
- geraniol inhibits the reaction [the compound results in increased lipid oxidation], in Serum (PMID 27107694)
- geraniol inhibits the reaction [[the compound results in increased lipid oxidation] which results in increased abundance of Thiobarbituric Acid Reactive Substances], in Serum (PMID 27107694)
- Glucagon analog inhibits the reaction [[the compound co-treated with Streptozocin] results in increased lipid oxidation], in Kidney (PMID 29988851)
- Glucagon analog inhibits the reaction [[[the compound co-treated with Streptozocin] results in increased lipid oxidation] which results in increased abundance of Thiobarbituric Acid Reactive Substances], in Kidney (PMID 29988851)
- Metformin inhibits the reaction [[the compound results in increased lipid oxidation] which results in increased abundance of Malondialdehyde], in Serum (PMID 36592823)
- MRI-1867 inhibits the reaction [the compound results in increased lipid oxidation], in Kidney Tubules, Proximal, Cells (PMID 31454063)
- N-(oxo-5,6-dihydrophenanthridin-2-yl)-N,N-dimethylacetamide hydrochloride inhibits the reaction [[the compound co-treated with Dietary Sucrose] results in increased lipid oxidation], in Liver (PMID 31273855)
- N-(oxo-5,6-dihydrophenanthridin-2-yl)-N,N-dimethylacetamide hydrochloride inhibits the reaction [[[the compound co-treated with Dietary Sucrose] results in increased lipid oxidation] which results in increased abundance of 4-hydroxy-2-nonenal], in Liver (PMID 31273855)
- obeticholic acid inhibits the reaction [the compound results in increased lipid oxidation], in Kidney (PMID 26655953)
- obeticholic acid inhibits the reaction [the compound results in increased lipid oxidation], in Liver (PMID 30745416)
- obeticholic acid inhibits the reaction [[the compound results in increased lipid oxidation] which results in increased abundance of 4-hydroxy-2-nonenal], in Kidney (PMID 26655953)
- obeticholic acid inhibits the reaction [[the compound results in increased lipid oxidation] which results in increased abundance of Lipid Peroxides], in Liver (PMID 30745416)
- puerarin inhibits the reaction [[the compound co-treated with Dietary Sucrose] results in increased lipid oxidation], in Liver (PMID 31273855)
- puerarin inhibits the reaction [[[the compound co-treated with Dietary Sucrose] results in increased lipid oxidation] which results in increased abundance of 4-hydroxy-2-nonenal], in Liver (PMID 31273855)
- qidan inhibits the reaction [[the compound results in increased lipid oxidation] which results in increased abundance of Malondialdehyde], in Serum (PMID 36592823)
- Quercetin inhibits the reaction [[the compound co-treated with Dietary Sucrose] results in increased lipid oxidation], in Liver (PMID 21462320)
- Quercetin inhibits the reaction [[[the compound co-treated with Dietary Sucrose] results in increased lipid oxidation] which results in increased abundance of Thiobarbituric Acid Reactive Substances], in Liver (PMID 21462320)
- Resveratrol inhibits the reaction [the compound results in increased lipid oxidation], in Liver (PMID 30745416)
- Resveratrol inhibits the reaction [[the compound results in increased lipid oxidation] which results in increased abundance of Lipid Peroxides], in Liver (PMID 30745416)
- Sodium Selenite promotes the reaction [[Streptozocin co-treated with the compound] results in increased lipid oxidation], in Liver (PMID 26522834)
- Sodium Selenite promotes the reaction [[[Streptozocin co-treated with the compound] results in increased lipid oxidation] which results in increased abundance of Malondialdehyde], in Liver (PMID 26522834)
- SR 48692 affects the reaction [[the compound results in increased lipid oxidation] which results in increased abundance of Malondialdehyde], in Testis (PMID 37952698)
- [Streptozocin co-treated with the compound] results in increased lipid oxidation, in Liver (PMID 26522834)
- [[Streptozocin co-treated with the compound] results in increased lipid oxidation] which results in increased abundance of Malondialdehyde, in Liver (PMID 26522834)
- the compound results in increased lipopolysaccharide biosynthetic process, in Serum (PMID 34801552)
- the compound affects lipopolysaccharide metabolic process, in Serum (PMID 33265944)
- the compound affects lipopolysaccharide metabolic process, in Plasma (PMID 32735172)
- [the compound affects lipopolysaccharide metabolic process] which results in increased abundance of Lipopolysaccharides, in Serum (PMID 33265944)
- [the compound affects lipopolysaccharide metabolic process] which results in increased abundance of Lipopolysaccharides, in Plasma (PMID 32735172)
- the compound results in increased lipopolysaccharide metabolic process, in Serum (PMID 32148030)
- [the compound results in increased lipopolysaccharide metabolic process] which results in increased abundance of Lipopolysaccharides, in Serum (PMID 32148030)
- embelin inhibits the reaction [[the compound affects lipopolysaccharide metabolic process] which results in increased abundance of Lipopolysaccharides], in Plasma (PMID 32735172)
- Orlistat inhibits the reaction [[the compound affects lipopolysaccharide metabolic process] which results in increased abundance of Lipopolysaccharides], in Plasma (PMID 32735172)
- the compound results in decreased locomotion involved in locomotory behavior (PMID 31408376)
- TRPV1 protein affects the reaction [the compound results in decreased locomotion involved in locomotory behavior] (PMID 31408376)
- gingerenone A inhibits the reaction [the compound results in increased macrophage chemotaxis], in Adipose Tissue, White (PMID 28556482)
- kuwanon G inhibits the reaction [[APOE gene mutant form results in increased susceptibility to the compound] which results in increased macrophage chemotaxis], in Sinus of Valsalva (PMID 29355567)
- [APOE protein affects the susceptibility to the compound] which affects macrophage homeostasis, in Aorta (PMID 38237221)
- Arsenic Trioxide affects the reaction [[APOE protein affects the susceptibility to the compound] which affects macrophage homeostasis], in Aorta (PMID 38237221)
- 2,3,5-trichloro-6-phenyl-(1,4)benzoquinone promotes the reaction [[APOE protein affects the susceptibility to the compound] which affects macrophage migration], in Aorta (PMID 35349355)
- [[APOE protein affects the susceptibility to [Cholesterol, Dietary co-treated with the compound]] which affects the susceptibility to JZL 184] which affects macrophage migration, in Sinus of Valsalva (PMID 29813086)
- [APOE protein affects the susceptibility to the compound] which affects macrophage migration, in Aorta, Thoracic (PMID 34426332)
- [APOE protein affects the susceptibility to the compound] which affects macrophage migration, in Sinus of Valsalva (PMID 33377310)
- [[APOE protein affects the susceptibility to the compound] which affects macrophage migration] which affects the expression of IL1B protein, in Sinus of Valsalva (PMID 33377310)
- [[APOE protein affects the susceptibility to the compound] which affects macrophage migration] which affects the expression of RELA protein, in Sinus of Valsalva (PMID 33377310)
- CAV1 protein affects the reaction [2,3,5-trichloro-6-phenyl-(1,4)benzoquinone promotes the reaction [[APOE protein affects the susceptibility to the compound] which affects macrophage migration]], in Aorta (PMID 35349355)
- intybin affects the reaction [[[APOE protein affects the susceptibility to the compound] which affects macrophage migration] which affects the expression of IL1B protein], in Sinus of Valsalva (PMID 33377310)
- intybin affects the reaction [[[APOE protein affects the susceptibility to the compound] which affects macrophage migration] which affects the expression of RELA protein], in Sinus of Valsalva (PMID 33377310)
- propamocarb affects the reaction [[APOE protein affects the susceptibility to the compound] which affects macrophage migration], in Aorta, Thoracic (PMID 34426332)
- [[LEPR gene mutant form results in increased susceptibility to the compound] which results in increased mitochondrial DNA metabolic process] which results in decreased maintenance of location in cell, in Myocytes, Cardiac, Mitochondria (PMID 35235096)
- the compound results in decreased malic enzyme activity, in Liver (PMID 29653099)
- herbacetin inhibits the reaction [the compound results in decreased malic enzyme activity], in Liver (PMID 29653099)
- the compound results in increased mast cell migration, in Epididymis, Adipose Tissue, White (PMID 24465016)
- [fexofenadine co-treated with the compound co-treated with APOE gene mutant form] results in decreased mast cell migration, in Aorta (PMID 25020133)
- Quercetin inhibits the reaction [the compound results in increased mast cell migration], in Epididymis, Adipose Tissue, White (PMID 24465016)
- [Diethylhexyl Phthalate co-treated with the compound] affects meiotic cell cycle, in Ovary, Ovarian Follicle (PMID 30939196)
- the compound promotes the reaction [Olanzapine results in increased membrane lipid catabolic process], in Liver (PMID 37019375)
- [Ethanol co-treated with the compound] results in increased membrane lipid catabolic process, in Liver (PMID 35863473)
- the compound promotes the reaction [Lead results in decreased memory] (PMID 34742682)
- the compound results in decreased memory (PMID 34742682)
- Lead promotes the reaction [the compound results in decreased memory] (PMID 34742682)
- Tretinoin inhibits the reaction [the compound promotes the reaction [Lead results in decreased memory]] (PMID 34742682)
- Tretinoin inhibits the reaction [Lead promotes the reaction [the compound results in decreased memory]] (PMID 34742682)
- [the compound co-treated with ganoderic acid] affects metabolic process (PMID 29852127)
- [Streptozocin co-treated with the compound] results in increased micturition (PMID 29526571)
- [the compound affects regulation of mitochondrial membrane potential] which results in increased mitochondrial depolarization, in Kidney, Mitochondria (PMID 39265716)
- the compound results in increased mitochondrial depolarization, in Kidney, Mitochondria (PMID 39265716)
- [[Streptozocin co-treated with the compound] affects regulation of mitochondrial membrane potential] which results in increased mitochondrial depolarization, in Kidney, Mitochondria (PMID 39265716)
- [Streptozocin co-treated with the compound] results in increased mitochondrial depolarization, in Kidney, Mitochondria (PMID 39265716)
- TERT protein inhibits the reaction [[[Streptozocin co-treated with the compound] affects regulation of mitochondrial membrane potential] which results in increased mitochondrial depolarization], in Kidney, Mitochondria (PMID 39265716)
- TERT protein inhibits the reaction [[Streptozocin co-treated with the compound] results in increased mitochondrial depolarization], in Kidney, Mitochondria (PMID 39265716)
- [LEPR gene mutant form results in increased susceptibility to the compound] which results in increased mitochondrial DNA metabolic process, in Myocytes, Cardiac, Mitochondria (PMID 35235096)
- celastrol inhibits the reaction [the compound results in decreased mitochondrial DNA replication], in Quadriceps Muscle, Mitochondria (PMID 35679966)
- the compound results in decreased mitochondrial DNA replication, in Quadriceps Muscle, Mitochondria (PMID 35679966)
- the compound results in decreased mitochondrial DNA replication, in Liver (PMID 32759940)
- neohesperidin inhibits the reaction [the compound results in decreased mitochondrial DNA replication], in Liver (PMID 32759940)
- 2-(4-morpholinyl)-8-phenyl-4H-1-benzopyran-4-one inhibits the reaction [puerarin inhibits the reaction [[the compound co-treated with Dietary Sucrose] results in decreased mitochondrial electron transport, succinate to ubiquinone]], in Mitochondria, Liver (PMID 31273855)
- [the compound co-treated with Dietary Sucrose] results in decreased mitochondrial electron transport, succinate to ubiquinone, in Mitochondria, Liver (PMID 31273855)
- N-(oxo-5,6-dihydrophenanthridin-2-yl)-N,N-dimethylacetamide hydrochloride inhibits the reaction [[the compound co-treated with Dietary Sucrose] results in decreased mitochondrial electron transport, succinate to ubiquinone], in Mitochondria, Liver (PMID 31273855)
- puerarin inhibits the reaction [[the compound co-treated with Dietary Sucrose] results in decreased mitochondrial electron transport, succinate to ubiquinone], in Mitochondria, Liver (PMID 31273855)
- 2-(4-morpholinyl)-8-phenyl-4H-1-benzopyran-4-one inhibits the reaction [puerarin inhibits the reaction [[the compound co-treated with Dietary Sucrose] results in decreased mitochondrial genome maintenance]], in Mitochondria, Liver (PMID 31273855)
- [the compound co-treated with Dietary Sucrose] results in decreased mitochondrial genome maintenance, in Mitochondria, Liver (PMID 31273855)
- N-(oxo-5,6-dihydrophenanthridin-2-yl)-N,N-dimethylacetamide hydrochloride inhibits the reaction [[the compound co-treated with Dietary Sucrose] results in decreased mitochondrial genome maintenance], in Mitochondria, Liver (PMID 31273855)
- puerarin inhibits the reaction [[the compound co-treated with Dietary Sucrose] results in decreased mitochondrial genome maintenance], in Mitochondria, Liver (PMID 31273855)
- [LEPR gene mutant form results in increased susceptibility to the compound] which results in increased mitochondrion disassembly, in Myocytes, Cardiac, Mitochondria (PMID 35235096)
- [Fructose co-treated with the compound] results in decreased mitochondrion organization, in Heart, Mitochondria (PMID 28916335)
- Metformin inhibits the reaction [[Streptozocin co-treated with the compound] results in decreased mitochondrion organization], in Epididymis, Adipose Tissue, White, Adipocytes (PMID 37337224)
- [Streptozocin co-treated with the compound] results in decreased mitochondrion organization, in Epididymis, Adipose Tissue, White, Adipocytes (PMID 37337224)
- tianhuang inhibits the reaction [[Streptozocin co-treated with the compound] results in decreased mitochondrion organization], in Epididymis, Adipose Tissue, White, Adipocytes (PMID 37337224)
- troxerutin inhibits the reaction [[Fructose co-treated with the compound] results in decreased mitochondrion organization], in Heart, Mitochondria (PMID 28916335)
- the compound affects N-acetylneuraminate metabolic process, in Colon, Epithelium (PMID 29346762)
- [the compound affects N-acetylneuraminate metabolic process] which affects the abundance of N-Acetylneuraminic Acid, in Colon, Epithelium (PMID 29346762)
- celastrol inhibits the reaction [the compound results in decreased NADH dehydrogenase (ubiquinone) activity], in Quadriceps Muscle, Mitochondria (PMID 35679966)
- the compound results in decreased NADH dehydrogenase (ubiquinone) activity, in Quadriceps Muscle, Mitochondria (PMID 35679966)
- [Streptozocin co-treated with the compound] results in decreased NADH dehydrogenase (ubiquinone) activity, in Kidney, Mitochondria (PMID 39265716)
- TERT protein inhibits the reaction [[Streptozocin co-treated with the compound] results in decreased NADH dehydrogenase (ubiquinone) activity], in Kidney, Mitochondria (PMID 39265716)
- AM 251 inhibits the reaction [the compound results in increased necrotic cell death], in Hepatocytes (PMID 26847930)
- [the compound co-treated with Dietary Carbohydrates] results in increased necrotic cell death, in Adipocytes (PMID 28649594)
- the compound results in increased necrotic cell death, in Hepatocytes (PMID 26847930)
- scutellarin inhibits the reaction [[Streptozocin co-treated with the compound] results in increased necrotic cell death], in Myocardium, Muscle Cells (PMID 34610774)
- [Streptozocin co-treated with the compound] results in increased necrotic cell death, in Myocardium, Muscle Cells (PMID 34610774)
- the compound affects negative regulation of catalase activity, in Spleen (PMID 24812660)
- Resveratrol inhibits the reaction [the compound affects negative regulation of catalase activity], in Spleen (PMID 24812660)
- Coptidis rhizoma extract inhibits the reaction [the compound results in increased negative regulation of cholesterol storage], in Blood, Serum (PMID 38103844)
- the compound results in increased negative regulation of cholesterol storage, in Blood, Serum (PMID 38103844)
- the compound results in decreased negative regulation of cytosolic calcium ion concentration, in Myocytes, Cardiac (PMID 25549548)
- Ethanol promotes the reaction [the compound results in decreased negative regulation of cytosolic calcium ion concentration], in Myocytes, Cardiac (PMID 25549548)
- the compound results in increased negative regulation of DNA methylation, in Blood, Chromatin (PMID 30046456)
- [the compound co-treated with Streptozocin] results in increased negative regulation of fatty acid beta-oxidation, in Kidney (PMID 29988851)
- Glucagon analog inhibits the reaction [[the compound co-treated with Streptozocin] results in increased negative regulation of fatty acid beta-oxidation], in Kidney (PMID 29988851)
- the compound results in increased negative regulation of glutathione biosynthetic process, in Kidney (PMID 38006352)
- nuciferine inhibits the reaction [the compound results in increased negative regulation of glutathione biosynthetic process], in Kidney (PMID 38006352)
- the compound results in increased negative regulation of glutathione peroxidase activity, in Liver (PMID 35755273)
- nuciferine inhibits the reaction [the compound results in increased negative regulation of glutathione peroxidase activity], in Liver (PMID 35755273)
- the compound promotes the reaction [Fluorouracil results in increased negative regulation of hemopoiesis], in Bone Marrow (PMID 29305999)
- the compound promotes the reaction [Chlorpyrifos results in increased negative regulation of hydrolase activity], in Liver (PMID 29097212)
- the compound results in increased negative regulation of hydrolase activity, in Plasma (PMID 29097212)
- the compound results in increased negative regulation of hydrolase activity, in Adipose Tissue (PMID 29097212)
- the compound results in decreased negative regulation of inflammatory response, in Liver (PMID 17661402)
- Dibutyl Phthalate promotes the reaction [[Streptozocin co-treated with the compound] results in increased negative regulation of insulin receptor signaling pathway], in Pancreas (PMID 29526571)
- L 783281 inhibits the reaction [[Streptozocin co-treated with the compound] results in increased negative regulation of insulin receptor signaling pathway], in Pancreas (PMID 29526571)
- [Streptozocin co-treated with the compound] results in increased negative regulation of insulin receptor signaling pathway, in Pancreas (PMID 29526571)
- the compound results in increased negative regulation of insulin secretion, in Serum (PMID 29097212)
- [NUS1 gene mutant form affects the susceptibility to the compound] which results in increased negative regulation of insulin secretion, in Serum (PMID 33812996)
- the compound results in increased negative regulation of lipid catabolic process, in Adipose Tissue (PMID 36801214)
- LIPE protein promotes the reaction [sodium arsenite promotes the reaction [the compound results in increased negative regulation of lipid catabolic process]], in Adipose Tissue (PMID 36801214)
- PLIN1 protein promotes the reaction [sodium arsenite promotes the reaction [the compound results in increased negative regulation of lipid catabolic process]], in Adipose Tissue (PMID 36801214)
- sodium arsenite promotes the reaction [the compound results in increased negative regulation of lipid catabolic process], in Adipose Tissue (PMID 36801214)
- Coptidis rhizoma extract inhibits the reaction [the compound results in increased negative regulation of low-density lipoprotein particle clearance], in Blood, Serum (PMID 38103844)
- [the compound co-treated with Streptozocin] results in increased negative regulation of low-density lipoprotein particle clearance, in Liver (PMID 30129056)
- the compound results in increased negative regulation of low-density lipoprotein particle clearance, in Blood, Serum (PMID 33982526, 38006352, 38103844)
- [Diethylhexyl Phthalate co-treated with the compound] results in increased negative regulation of low-density lipoprotein particle clearance, in Liver (PMID 34303773)
- nuciferine inhibits the reaction [[the compound co-treated with Streptozocin] results in increased negative regulation of low-density lipoprotein particle clearance], in Liver (PMID 30129056)
- nuciferine inhibits the reaction [the compound results in increased negative regulation of low-density lipoprotein particle clearance], in Blood, Serum (PMID 33982526, 38006352)
- the compound results in increased negative regulation of lymphoid progenitor cell differentiation, in Bone Marrow (PMID 29305999)
- Anticholesteremic Agents inhibits the reaction [[the compound co-treated with Dietary Sucrose] results in increased negative regulation of mitochondrial ATP synthesis coupled electron transport], in Mitochondria, Liver (PMID 28275691)

Compound: Dietary Fats (MeSH D004041)
